Possible Homo sapiens genes, matched automatically to the figure's text: HIRA, MYC, KPNA2

Caption: HIRA-associated pathway. Potential implication of HIRA in MYC pathway. Depletion (dash box) of HIRA induces nuclear import of MYC, activating target oncogenes and enhancing proliferation and invasion of cancer cells [114]
Paper: Comparative Review on Cancer Pathology from Aberrant Histone Chaperone Activity. Jiho Lee, et al. Int J Mol Sci. 2024 Jun;25(12). PMC11203986, F7
Pathway figure: HIRA-associated pathway
